Organism: Vibrio vulnificus (strain CMCP6)

Sub-pathway: L-seryl-tRNA(Sec) from L-serine and tRNA(Sec)
Step 1 of 1: Serine--tRNA ligase, gene serS (VV1_2946), UniProt Q8D8M6, EC 6.1.1.11
  tRNA(Ser) + L-serine + ATP = L-seryl-tRNA(Ser) + AMP + diphosphate + H(+) [RHEA:12292]
  tRNA(Sec) + L-serine + ATP = L-seryl-tRNA(Sec) + AMP + diphosphate + H(+) [RHEA:42580]
  Location: Cytoplasm
  Function: Catalyzes the attachment of serine to tRNA(Ser). Is also able to aminoacylate tRNA(Sec) with serine, to form the misacylated tRNA L-seryl-tRNA(Sec), which will be further converted into selenocysteinyl-tRNA(Sec).
  Evidence for the pathway: by sequence model

Pathway: selenocysteinyl-tRNA(Sec) biosynthesis (aminoacyl-trna biosynthesis) in Vibrio vulnificus (strain CMCP6).
